EC 3.2.1.1: alpha-amylase (BRENDA) (part 38 of 48)

Temperature range (continued):
- 40-110 °C (20% relative activity at 40°C, 90% relative activity at 110°C. As the temperature increases, no change in the alpha-helix content is observed, which remains around 22% at all temperatures); Geobacillus thermoleovorans [Uma Maheswar Rao 2008]
- 40-120 °C (the activity increases sharply from 40°C with gradual increase in temperature up to 80°C and it declines gradually with further rise in temperature, the enzyme is 75% active at 120°C); Geobacillus sp. [Dheeran 2010]
- 40-65 °C (40°C: ca. 40% relative activity, 65°C: ca. 40% relative activity, pH 4.0 for 30 min); Sclerotinia sclerotiorum [Ben Abdelmalek-Khedher 2008]
- 40-70 °C (40°C: about 70% of maximal activity, 70°C: about 75% of maximal activity); Bacillus sp. (in: Bacteria) [Igarashi 1998]
- 40-70 °C (about 60% of maximal activity at 40°C and at 70°C); Thermomyces lanuginosus [Jensen 1992]
- 40-70 °C (activity range in absence of Ca2+, profile overview); Anoxybacillus sp. GXS-BL [Liao 2019]
- 40-80 °C (40, 50, 60, 70, and 80°C with relative activities of 78, 100, 80, 40, and 18%, respectively); Bacillus amyloliquefaciens [Gangadharan 2009]
- 40-80 °C (40°C: about 30% of maximal activity, 80°C: about 40% of maximal activity); Bacillus subtilis [Hayashida 1988]
- 40-80 °C (70% of maximal activity at 40°C, 90% at 50°C and 65°C, 65% at 70°C, 20% at 80°C, inactivation at over 90°C); Thermomyces dupontii [Wang 2019]
- 40-80 °C (activity range in presence of Ca2+, profile overview); Anoxybacillus sp. GXS-BL [Liao 2019]
- 40-80 °C (less than 20% of maximal activity observed at 40-50°C, 80°C: optimum); Thermococcus onnurineus [Lim 2007]
- 40-80 °C (the purified enzyme exhibits 85.4% of maximal activity at 60°C, 45.7% at 70°C, and 22.3% activity at 80°C, profile overview); Aspergillus oryzae [Bhanja Dey 2015]
- 45 °C (10% of maximum activity); Euplotes focardii [Yang 2013]
- 45-55 °C (more than 70% of the maximum activity is detectable between 45°C and 55°C); Alkalimonas amylolytica [Wang 2006]
- 45-75 °C (45°C: about 50% of maximal activity, 75°C: about 60% of maximal activity); Streptomyces megasporus [Dey 1999]
- 50 °C (0°C: about 25% of maximal activity, 50°C: about 40% of maximal activity); Nocardiopsis sp. [Zhang 2008]
- 50 °C (ca. 40% of the activity at 95°C is attained); Bacillus licheniformis [Tee 2009]
- 50-100 °C (50°C: about 45% of maximal activity, 100°C: about 60% of maximal activity); Aspergillus niger [Toledo 2007]
- 50-110 °C (50°C: about 45% of maximal activity, 110°C: about 40% of maximal activity); Thermococcus hydrothermalis [Leveque 2000]
- 50-75 °C (at 50°C and at 75°C: about 40% of maximal activity); Bacillus sp. (in: Bacteria) [Uchino 1982]
- 50-80 °C (50-60: temperature optimum, 80°C: 65% of maximal activity); Haloferax mediterranei [Perez-Pomares 2003]
- 50-90 °C (50°C: about 35% of maximal activity, 90°C: about 65% of maximal activity); Alicyclobacillus acidocaldarius [Kanno 1986]
- 50-90 °C (50°C: about 55% of maximal activity, 90°C: about 45% of maximal activity); Thermoactinomyces vulgaris [Shimizu 1978]
- 55 °C (activity range, profile overview); Paenibacillus sp. SSG-1 [Xu 2018]
- 55-85 °C (55°C: about 45% of maximal activity, 85°C: about 40% of maximal activity); Halorubrum xinjiangense [Moshfegh 2013]
- 55-85 °C (55°C: about 50% of maximal activity, 85°C: about 40% of maximal activity); Halorubrum xinjiangense [Moshfegh 2013]
- 60 °C (20% of maximum activity); Moneuplotes crassus [Yang 2013]
- 60-100 °C (60°C: about 60% of maximal activity, 100°C: about 80% of maximal activity); Pyrococcus sp. [Tachibana 1996]
- 60-145 °C (recombinant protein, 26% relative activity at 60°C, 50% relative activity at 145°C); Pyrococcus woesei [Konsoula 2008]
- 60-80 °C (60°C: about 40% of maximal activity, 80°C: about 90% of maximal activity, 85°C: about 20% of maximal activity); Alicyclobacillus acidocaldarius [Schwermann 1994]
- 60-95 °C (60°C: about 40% of maximal activity, 60°C: about 60% of maximal activity); Thermoanaerobacter thermohydrosulfuricus [Melasniemi 1987]
- 60-95 °C (over 50% of maximal activity within this range, profile overview); Geobacillus sp. K1C [Sudan 2018]
- 65-75 °C (retention of 80% of the maximum activity at 75°C, rapid deactivation at 70°C with a half-life of 7 min); Bacillus subtilis [Cho 2007]
- 70 °C (pH 7.0, 50 mM Tris-HCl buffer containing 4.3 M NaCl, 30 min, 50% loss of activity); Haloarcula sp. [Fukushima 2005]
- 70-110 °C (70°C: aboutb 50% of maximal activity, 110°C: about 90% of maximal activity); Geobacillus thermoleovorans [Uma Maheswar Rao 2007]
- 70-115 °C (70°C: about 30% of maximal activity, 115°C: about 75% of maximal activity); Pyrococcus furiosus [Laderman 1993]
- 70-130 °C (70°C: about 55% of maximal activity, 130°C: about 65% of maximal activity); Pyrococcus furiosus [Jorgensen 1997]
- 70-90 °C (the relative activities at 70 and 90°C are about 94% and 61%, respectively); Bacillus mojavensis [Hmidet 2010]
- 80-105 °C (80°C: about 60% of maximal activity, 105°C: about 80% of maximal activity); Thermotoga petrophila [Hameed 2017]
- 80-110 °C (80°C: about 55% of maximal activity, 110°C: about 50% of maximal activity, amylolytic activity toward starch); Sulfolobus acidocaldarius [Choi KH 2015]
- 90-109 °C (activity at 90°C is about 60% compared to the activity at 108°C); Pyrococcus furiosus [Brown 1990]
- 95-115 °C; Bacillus licheniformis [Kainuma 1998]

pI:
- the modified enzyme TAAMOD acquires a higher pI than the native enzyme TAAUM; Aspergillus oryzae [Siddiqui 2010]
- 3.2 (isoelectric focusing); Morimus funereus [Dojnov 2008]
- 3.5-7.6 (identification of several isozymes in salivary gland by two-dimensional gel electrophoresis and mass spectrometry analysis, detailed overview); Homo sapiens [Hirtz 2005]
- 4-10 (isozyme AI-2); Meretrix lusoria [Tsao 2004]
- 4-8 (isozyme AII); Meretrix lusoria [Tsao 2004]
- 4-9 (isozyme AI-1); Meretrix lusoria [Tsao 2004]
- 4.2 (isoelectric focusing); Lacticaseibacillus manihotivorans [Aguilar 2000]
- 4.4 (theoretical value); Halothermothrix orenii [Tan 2008]
- 4.5; Halorubrum xinjiangense [Moshfegh 2013]
- 4.5 (isoelectric focusing); Halorubrum xinjiangense [Moshfegh 2013]
- 4.5 (isoelectric focusing, isoenzyme alpha-I1); Ascaris suum [Zoltowska 2001]
- 4.6; Thermococcus onnurineus [Lim 2007]
- 4.62 (sequence calculation, mature enzyme); Aspergillus flavus [Karim 2018]
- 4.7 (calculated from amino acid sequence); Lactobacillus amylovorus [Eom 2009]
- 4.74 (recombinant AMY1-SBD fusion enzyme, amino acid sequence calculation); Hordeum vulgare [Juge 2006]
- 4.8 (chromatofocusing); Hyphopichia burtonii [Takeuchi 2006]
- 4.8 (isoelectric focusing); Anabaena sp. [Reyes-Sosa 2010]
- 4.85 (MALDITOF analysis); Glycine max [Kumari 2010]
- 4.9 (isoelectric focusing); Vigna angularis [Mar 2003]
- 4.9 (isoelectric focusing, isoenzyme alpha-I2); Ascaris suum [Zoltowska 2001]
- 5 (isoelectric focusing, muscle alpha-amylase); Ascaris suum [Zoltowska 2001]
- 5.3 (calculated from amino acid sequence); Anabaena sp. [Reyes-Sosa 2010]
- 5.3 (calculated from sequence); Sulfolobus acidocaldarius [Choi KH 2015]
- 5.3 (isoeletric focusing, three major alpha-amylases with pI-values of 5.3, 5.7, and 5.98); Tecia solanivora [Valencia-Jimenez 2008b]
- 5.4 (isoelectric focusing, pH-gradient: 3-10); Geobacillus thermoleovorans [Uma Maheswar Rao 2007]
- 5.6; Wangia sp. C52 [Homaei 2016]
- 5.7 (isoeletric focusing, three major alpha-amylases with pI-values of 5.3, 5.7, and 5.98); Tecia solanivora [Valencia-Jimenez 2008b]
- 5.84 (calculated from sequence); Musa acuminata [Junior 2006]
- 5.98 (isoeletric focusing, three major alpha-amylases with pI-values of 5.3, 5.7, and 5.98); Tecia solanivora [Valencia-Jimenez 2008b]
- 6.04 (sequence calculation); Tepidimonas fonticaldi [Allala 2019]
- 6.05 (sequence calculation); Bacillus licheniformis [Roy 2015]
- 6.08 (calculated from sequence); Corallococcus sp. EGB [Zhou 2018]
- 6.2; Vibrio sp. [Homaei 2016]
- 6.9; Geobacillus stearothermophilus [Suvd 2001]
- 7 (isoelectric focusing); Bacillus subtilis [Najafi 2005b]
- 7.4; Lactococcus lactis [Wasko 2010]
- 7.4 (about); Apis mellifera [Babacan 2005]
- 7.5-7.8; Pseudomonas sp. K6-28-040 [Homaei 2016]
- 8.3 (estimated by sequence calculation); Haliotis discus discus [Nikapitiya 2009]
- 9.11 (sequence calculation); Arthrobacter agilis [Kim 2017]

pH stability:
- Ca2+ is required for stability at high pH; Aspergillus niger [Kindle 1983]
- purified honey amylase is less pH-stable than in its natural environment; Apis mellifera [Babacan 2007]
- 1-2 (65°C, 15 min, stable); Bacillus sp. (in: Bacteria) [Kindle 1983, Uchino 1982]
- 10 (30 min, whole cells, 55% amylase activity is remaining); Bacillus cereus [Awasthi 2018]
- 10 (30 min, whole cells, 70% amylase activity is remaining); Brevibacillus sp. [Awasthi 2018]
- 10 (30 min, whole cells, 90% amylase activity is remaining); Brevibacillus borstelensis [Awasthi 2018]
- 10 (30 min, whole cells, 95% amylase activity is remaining); Bacillus licheniformis [Awasthi 2018]
- 10 (at 3 M NaCl, half-life: 240 d); Haloferax mediterranei [Perez-Pomares 2003]
- 10 (purified enzyme, completely stable for 6 h, loss of 50% activity after 9 h, inactivation after 11 h); Tepidimonas fonticaldi [Allala 2019]
- 10-12 (stable at); Bacillus sp. A-3-15 [Homaei 2016]
- 10.5 (45% loss of activity after 15 h at 37°C); Bacillus sp. (in: Bacteria) [Burhan 2003]
- 11 (purified enzyme, completely stable for 3 h, loss of 50% activity after 6 h, inactivation after 8 h); Tepidimonas fonticaldi [Allala 2019]
- 11 (purified recombinant enzyme, 30 min, 40% activity remaining); Thermomyces dupontii [Wang 2019]
- 11 (relatively stable in alkaline condition with at least 70% of the activity at pH 9.0); Streptomyces gulbargensis [Syed 2009]
- 11-12 (50% remaining activity after 24 h at 25°C); Bacillus subtilis [Arabaci 2018]
- 2 (70°C, 30 min, more than 70% of the activity remains); Alicyclobacillus acidocaldarius [Kanno 1986]
- 2-12 (purified enzyme, 50% activity remaining at pH 5.0 and pH 9.0, inactiuvation at pH 2.0 and pH 12.0, profile, overview); Bacillus mojavensis [Hmidet 2010]
- 2.2 (37°C, 30 min, 13% loss of activity); Aspergillus niger [Minoda 1968]
- 3 (10°C, 24 h, 95% loss of activity); Saccharomycopsis fibuligera [Gogoi 1987]
- 3 (30°C, 18 h, 50% loss of activity); Bacillus licheniformis [Krishnan 1983]
- 3 (few min, complete inactivation); Thermomonospora vulgaris [Allam 1975]
- 3 (purified enzyme, 25°C, 24 h, 40% activity remaining); Aspergillus flavus [Karim 2018]
- 3-11 (purified recombinant isozyme HaAmy1 is completely stable at, isozymes HaAmy1 and HaAmy2 show 10% and 5% increase in the amylase activity at pH 9.0 and pH 5.0, respectively); Helicoverpa armigera [Bhide 2015]
- 3-6 (loses its activity in acidic buffers (pH 36)); Halorubrum xinjiangense [Moshfegh 2013]
- 3-6 (over 80% acivity remaining within this range); Saitozyma flava [Galdino 2011]
- 3-9 (stable); [Bacillus] caldovelox [Bealin-Kelly 1990]
- 3-9 (stable at); Parageobacillus caldoxylosilyticus [Homaei 2016]
- 3.4-6.4 (optimal stability); Aspergillus niger [Kindle 1983]
- 3.5 (24 h, complete loss of activity); Hyphopichia burtonii [Takeuchi 2006]
- 3.5 (AMY1 is more stable at low pH than AMY2. The activity of AMY2 rapidly decreases to 51% after 3 min incubation at pH 3.5); Hordeum vulgare [Yuk 2008]
- 3.5-10.5; Lichtheimia ramosa [De Oliveira 2016]
- 3.5-6.5 (stable); Aspergillus awamori [Bhella 1985]
- 3.5-7.5 (remains stable from pH 3.5-7.0, the enzyme activity keeps above 75% after treatment at pH values ranging from 3.5 to 6.0, for pH values beyond 7.5 or less than 3.5 the enzyme activity decreases drastically); Bacillus sp. (in: Bacteria) [Asoodeh 2010]
- 3.6 (1 h, complete loss of activity); Apis mellifera [Babacan 2007]
- 3.8 (1 h, 90% loss of activity); Apis mellifera [Babacan 2007]
- 3.8 (5 min, complete inactivation); Thermomonospora vulgaris [Kindle 1983]
- 3.9-11.9 (20% loss of activity after 24 h at 4°C); Vigna angularis [Mar 2003]
- 4 (1 h, 78% loss of activity); Apis mellifera [Babacan 2007]
- 4 (30°C, 18 h, 34% loss of activity); Bacillus licheniformis [Krishnan 1983]
- 4 (30°C, 30 min, inactivation below); Bacteria [Sugita 1997]
- 4 (37°C, 1 h, about 60% loss of activity); Clostridium butyricum [Tanaka 1987]
- 4 (65°C, 15 min, about 20% loss of activity); Bacillus sp. (in: Bacteria) [Uchino 1982]
- 4 (purified recombinant enzyme, 30 min, 40% activity remaining); Thermomyces dupontii [Wang 2019]
- 4-10 (30°C, 30 min, stable); Fusidium sp. [Ohno 1992]
- 4-10 (purified native enzyme, highly stable at); Bacillus licheniformis [Wu 2018]
- 4-10 (the enzyme activity is increased gradually from 4.0 to 9.0 and 4.0 to 10.0 in case of midgut and salivary enzymes, respectively and decreases thereafter with increasing pH); Glyphodes pyloalis [Yezdani 2010]
- 4-4.5 (24 h, no loss of activity); Hyphopichia burtonii [Takeuchi 2006]
- 4-5 (purified enzyme, stable); Penicillium brevicompactum [Balkan 2010]
- 4-5 (purified recombinant chimeric acidic alpha-amylase Ba-Gt-amy, 12 h, 90% activity remaining); Geobacillus thermoleovorans, Bacillus acidicola [Parashar 2016]
- 4-5.5 (80°C, 15 min, stable); Alicyclobacillus acidocaldarius [Kanno 1986]
- 4-5.5 (purified enzyme, stable); Lactococcus lactis [Wasko 2010]
- 4-6.5 (70°C, 1 h, stable pH-range for mutant enzyme L134R/S320A); Bacillus subtilis [Liu 2008a]
- 4-7 (ScAmy43 is stable over a narrow range, pH 4.0: below 60% residual activity, pH 7: below 80% residual activity, after incubation at various pH at 4°C for 24 h, assay at pH 4.0 and 55°C for 30 min); Sclerotinia sclerotiorum [Ben Abdelmalek-Khedher 2008]
- 4-8 (30 min, stable); Aspergillus oryzae [Chang 1995]
- 4-8 (no loss of activity after 24 h at pH 5.0 to pH 6.0, approx. 90% loss of activity after 24 h at pH 4.0, approx. 80% loss of activity after 24 h at pH 8.0); Lacticaseibacillus manihotivorans [Aguilar 2000]
- 4-9 (incubation at different pH conditions from pH 4.5 to pH 9 for 24h in 4°C followed by activity measurement, retention of more than 98% of initial activity); Bacillus subtilis [Cho 2007]
- 4-9 (most stable in the pH range 4.0-9.0); Bacillus sp. (in: Bacteria) [Hamilton 1999]
- 4-9 (purified recombinant His-tagged enzyme, over 50% activity remaining, completely stable at pH 6.0, over 80% activity remaining at pH 5.0-8.0); Bacillus sp. dsh19-1 [Dou 2018]
- 4-9 (recombinant enzyme, retains over 60% of its activity between pH 4.0 and pH 9.0 after incubation for 24 h); Arthrobacter agilis [Kim 2017]
- 4-9 (room temperature, 24 h, stable); Paecilomyces sp. (in: Eurotiomycetes) [Zenin 1983]
- 4-9 (stable); Bacillus subtilis [Nagarajan 2006]
- 4-9 (stable at); Bacillus licheniformis [Homaei 2016]
- 4-9.4 (stable); Saccharomycopsis fibuligera [Gogoi 1987]
- 4.2 (at 3 M NaCl, half-life: 5.7 h); Haloferax mediterranei [Perez-Pomares 2003]
- 4.5 (90°C, 30 min, in absence of substrate, more than 90% of the activity remains); Alicyclobacillus acidocaldarius [Kanno 1986]

References:
[Melasniemi 1987] Melasniemi, H. Characterization of alpha-amylase and pullulanase activities of Clostridium thermohydrosulfuricum. Evidence for a novel thermostable amylase (1987), Biochem. J., 246, 193-197.
[Ohno 1992] Ohno, N.; Ijuin, T.; Song, S.; Uchiyama, S.; Shinoyama, H.; Ando, A.; Fujii, T. Purification and Properties of Amylases Extracellularly Produced by an Imperfect Fungus, Fusidium sp. BX-1 in a Glycerol Medium. (1992), Biosci. Biotechnol. Biochem., 56, 465-471.
[Bealin-Kelly 1990] Bealin-Kelly, F.J.; Kelly, C.T.; Fogarty, W.M. The alpha-amylase of the caldoactive bacterium Bacillus caldovelox (1990), Biochem. Soc. Trans., 18, 310-311.
[Hayashida 1988] Hayashida, S.; Teramoto, Y.; Inoue, T. Production and characterization of raw-potato-starch-digesting alpha-amylase from Bacillus subtilis 65 (1988), Appl. Environ. Microbiol., 54, 1516-1522.
[Gogoi 1987] Gogoi, B.K.; Bezbaruah, R.L.; Pillai, K.R.; Baruah, J.N. Production, purification and characterization of an alpha-amylase produced by Saccharomycopsis fibuligera (1987), J. Appl. Bacteriol., 63, 373-379.
[Tanaka 1987] Tanaka, T.; Ishimoto, E.; Shimomura, Y.; Taniguchi, M.; Oi, S. Purification and some properties of raw starch-binding amylase of Clostridium butyricum T-7 isolated from mesophilic methane sludge (1987), Agric. Biol. Chem., 51, 399-405.
[Kanno 1986] Kanno, M. A Bacillus acidocaldarius alpha-amylase that is highly stable to heat under acidic conditions (1986), Agric. Biol. Chem., 50, 23-31.
[Bhella 1985] Bhella, R.S.; Altosaar, I. Purification and some properties of the extracellular alpha-amylase from Aspergillus awamori (1985), Can. J. Microbiol., 31, 149-153.
[Shimizu 1978] Shimizu, M.; Kanno, M.; Tamura, M.; Suekane, M. Purification and some properties of a novel alpha-amylase produced by a strain of Thermoactinomyces vulgaris (1978), Agric. Biol. Chem., 42, 1681-1688.
[Krishnan 1983] Krishnan, T.; Chandra, A.K. Purification and characterization of alpha-amylase from Bacillus licheniformis CUMC305 (1983), Appl. Environ. Microbiol., 46, 430-437.
[Kindle 1983] Kindle, K.L. Characterization and production of thermostable alpha-amylase (1983), Appl. Biochem. Biotechnol., 8, 153-170.
[Zenin 1983] Zenin, C.T.; Park, Y.K. Purification and characterization of acid alpha-amylase from Paecilomyces sp. (1983), J. Ferment. Technol., 61, 109-112.
[Uchino 1982] Uchino, F. A thermostable and unusually acidophilic amylase produced by a thermophilic acidophilic Bacillus sp. (1982), Agric. Biol. Chem., 46, 7-13.
[Allam 1975] Allam, A.M.; Hussein, A.M.; Ragab, A.M. Amylase of the thermophilic actinomycete Thermomonospora vulgaris (1975), Z. Allg. Mikrobiol., 15, 393-398.
[Laderman 1993] Laderman, K.A.; Davis, B.R.; Krutzsch, H.C.; Lewis, M.S.; Griko, Y.V.; Privalov, P.L.; Anfinsen, C.B. The purification and characterization of an extremely thermostable alpha-amylase from the hyperthermophilic archaebacterium Pyrococcus furiosus (1993), J. Biol. Chem., 268, 24394-24401.
[Jorgensen 1997] Jorgensen, S.; Vorgias, C.E.; Antranikian G. Cloning, sequencing, characterization, and expression of an extracellular alpha-amylase from the hyperthermophilic archaeon Pyrococcus furiosus in Escherichia coli and Bacillus subtilis (1997), J. Biol. Chem., 272, 16335-16342.
[Igarashi 1998] Igarashi, K.; Hatada, Y.; Hagihara, H.; Saeki, K.; Takaiwa, M.; Uemura, T.; Ara, K.; Ozaki, K.; Kawai, S.; Kobayashi, T.; Ito, S. Enzymatic properties of a novel liquefying alpha-amylase from an alkaliphilic Bacillus isolate and entire nucleotide and amino acid sequences (1998), Appl. Environ. Microbiol., 64, 3282-3289.
[Schwermann 1994] Schwermann, B.; Pfau, K.; Liliensiek, B.; Schleyer, M.; Fischer, T.; Bakker, E.P. Purification, properties and structural aspects of a thermoacidophilic alpha-amylase from Alicyclobacillus acidocaldarius ATCC 27009. Insight into acidostability of proteins (1994), Eur. J. Biochem., 226, 981-991.
[Minoda 1968] Minoda, Y.; Koyano, T.; Arai, M.; Yamada, K. Acid-stable alpha-amylase of black aspergilli. Part II. Some general properties (1968), Agric. Biol. Chem., 32, 104-109.
[Dey 1999] Dey, S.; Agarwal, S.O. Characterization of a thermostable alpha-amylase from a thermophilic Streptomyces megasporus strain SD12 (1999), Indian J. Biochem. Biophys., 36, 150-157.
[Hamilton 1999] Hamilton, L.M.; Kelly, C.T.; Fogarty, W.M. Purification and properties of the raw strach-degrading alpha-amylase of Bacillus sp. IMD 434 (1999), Biotechnol. Lett., 21, 111-115.
[Chang 1995] Chang, C.T.; Tang, M.S.; Lin, C.F. Purification and properties of alpha-amylase from Aspergillus oryzae ATCC 76080 (1995), Biochem. Mol. Biol. Int., 36, 185-193.
[Jensen 1992] Jensen, B.; Olsen, J. Physicochemical properties of a purified alpha-amylase from the thermophilic fungus Thermomyces lanuginosus (1992), Enzyme Microb. Technol., 14, 112-116.
[Sugita 1997] Sugita, H.; Kuruma, A.; Deguchi, Y. Purification and Some Properties of an ?-Amylase from an Anaerobic Bacterium Isolated from Coastal Sediment. (1997), Biosci. Biotechnol. Biochem., 61, 1757-1759.
[Zoltowska 2001] Zoltowska, K. Purification and characterization of alpha-amylases from the intestine and muscle of Ascaris suum (Nematoda) (2001), Acta Biochim. Pol., 48, 763-774.
[Mar 2003] Mar, S.S.; Mori, H.; Lee, J.H.; Fukuda, K.; Saburi, W.; Fukuhara, A.; Okuyama, M.; Chiba, S.; Kimura, A. Purification, characterization, and sequence analysis of two alpha-amylase isoforms from azuki bean, Vigna angularis, showing different affinity towards beta-cyclodextrin sepharose (2003), Biosci. Biotechnol. Biochem., 67, 1080-1093.
[Aguilar 2000] Aguilar, G.; Morlon-Guyot, J.; Trejo-Aguilar, B.; Guyot, J.P. Purification and characterization of an extracellular alpha-amylase produced by Lactobacillus manihotivorans LMG 18010, an amylolytic lactic acid bacterium (2000), Enzyme Microb. Technol., 27, 406-413.
[Suvd 2001] Suvd, D.; Fujimoto, Z.; Takase, K.; Matsumura, M.; Mizuno, H. Crystal structure of Bacillus stearothermophilus alpha-amylase: possible factors determining the thermostability (2001), J. Biochem., 129, 461-468.
[Burhan 2003] Burhan, A.; Nisa, U.; Gokhan, C.; Omer, C.; Ashabil, A.; Osman, G. Enzymatic properties of a novel thermostable, thermophilic, alkaline and chelator-resistant amylase from an alkaliphilic Bacillus sp. isolate ANT-6 (2003), Proc. Biochem., 38, 1397-1403.
[Kainuma 1998] Kainuma, K. Applied glycoscience-past, present and future (1998), Foods Food Ingredients J. Jpn., 178, 4-10.
[Juge 2006] Juge, N.; Nohr, J.; Le Gal-Coeffet, M.F.; Kramhoft, B.; Furniss, C.S.; Planchot, V.; Archer, D.B.; Williamson, G.; Svensson, B. The activity of barley alpha-amylase on starch granules is enhanced by fusion of a starch binding domain from Aspergillus niger glucoamylase (2006), Biochim. Biophys. Acta, 1764, 275-284.
[Tsao 2004] Tsao, C.; Hsu, Y.; Chao, L.; Jiang, S. Purification and characterization of three amylases from viscera of hard clam Meretrix lusoria (2004), Fish. Sci., 70, 174-182.
[Babacan 2005] Babacan, S.; Rand, A.G. Purification of amylase from honey (2005), J. Food Sci., 70, C413-C418.
[Najafi 2005b] Najafi, M.F.; Deobagkar, D.; Deobagkar, D. Purification and characterization of an extracellular alpha-amylase from Bacillus subtilis AX20 (2005), Protein Expr. Purif., 41, 349-354.
[Hirtz 2005] Hirtz, C.; Chevalier, F.; Centeno, D.; Rofidal, V.; Egea, J.C.; Rossignol, M.; Sommerer, N.; Deville de Periere, D. MS characterization of multiple forms of alpha-amylase in human saliva (2005), Proteomics, 5, 4597-4607.
[Uma Maheswar Rao 2007] Uma Maheswar Rao, J.L.; Satyanarayana, T. Purification and characterization of a hyperthermostable and high maltogenic alpha-amylase of an extreme thermophile Geobacillus thermoleovorans (2007), Appl. Biochem. Biotechnol., 142, 179-193.
[Nagarajan 2006] Nagarajan, D.R.; Rajagopalan, G.; Krishnan, C. Purification and characterization of a maltooligosaccharide-forming alpha-amylase from a new Bacillus subtilis KCC103 (2006), Appl. Microbiol. Biotechnol., 73, 591-597.
[Liu 2008a] Liu, Y.H.; Lu, F.P.; Li, Y.; Yin, X.B.; Wang, Y.; Gao, C. Characterisation of mutagenised acid-resistant alpha-amylase expressed in Bacillus subtilis WB600 (2008), Appl. Microbiol. Biotechnol., 78, 85-94.
[Takeuchi 2006] Takeuchi, A.; Shimizu-Ibuka, A.; Nishiyama, Y.; Mura, K.; Okada, S.; Tokue, C.; Arai, S. Purification and characterization of an alpha-amylase of Pichia burtonii isolated from the traditional starter "murcha" in Nepal (2006), Biosci. Biotechnol. Biochem., 70, 3019-3024.
[Wang 2006] Wang, N.; Zhang, Y.; Wang, Q.; Liu, J.; Wang, H.; Xue, Y.; Ma, Y. Gene cloning and characterization of a novel alpha-amylase from alkaliphilic Alkalimonas amylolytica (2006), Biotechnol. J., 1, 1258-1265.
[Dojnov 2008] Dojnov, B.; Bozic, N.; Nenadovic, V.; Ivanovic, J.; Vujcic, Z. Purification and properties of midgut alpha-amylase isolated from Morimus funereus (Coleoptera: Cerambycidae) larvae (2008), Comp. Biochem. Physiol. B, 149, 153-160.
[Junior 2006] Junior, A.V.; do Nascimento, J.R.; Lajolo, F.M. Molecular cloning and characterization of an alpha-amylase occurring in the pulp of ripening bananas and its expression in Pichia pastoris (2006), J. Agric. Food Chem., 54, 8222-8228.
[Toledo 2007] Toledo, A.L.; Severo, J.B.; Souza, R.R.; Campos, E.S.; Santana, J.C.; Tambourgi, E.B. Purification by expanded bed adsorption and characterization of alpha-amylase FORILASE NTL from A. niger (2007), J. Chromatogr. B, 846, 51-56.
[Babacan 2007] Babacan, S.; Rand, A.G. Characterization of honey amylase (2007), J. Food Sci., 72, C050-C055.
[Cho 2007] Cho, M.H.; Park, S.E.; Lee, M.H.; Ha, S.J.; Kim, H.Y.; Kim, M.J.; Lee, S.J.; Madsen, S.M.; Park, C.S. Extracellular secretion of a maltogenic amylase from Lactobacillus gasseri ATCC33323 in Lactococcus lactis MG1363 and its application on the production of branched maltooligosaccharides (2007), J. Microbiol. Biotechnol., 17, 1521-1526.
[Zhang 2008] Zhang, J.W.; Zeng, R.Y. Purification and characterization of a cold-adapted alpha-amylase produced by Nocardiopsis sp. 7326 isolated from Prydz Bay, Antarctic (2008), Mar. Biotechnol., 10, 75-82.
[Konsoula 2008] Konsoula, Z.; Liakopoulou-Kyriakides, M.; Perysinakis, A.; Chira, P.; Afendra, A.; Drainas, C.; Kyriakidis, D.A. Heterologous expression of a hyperthermophilic alpha-amylase in xanthan gum producing Xanthomonas campestris cells (2008), Appl. Biochem. Biotechnol., 149, 99-108.
[Uma Maheswar Rao 2008] Uma Maheswar Rao, J.L.; Satyanarayana, T. Biophysical and biochemical characterization of a hyperthermostable and Ca2+ -independent alpha-amylase of an extreme thermophile Geobacillus thermoleovorans (2008), Appl. Biochem. Biotechnol., 150, 205-219.
[Gangadharan 2009] Gangadharan, D.; Nampoothiri, K.M.; Sivaramakrishnan, S.; Pandey, A. Biochemical characterization of raw-starch-digesting alpha amylase purified from Bacillus amyloliquefaciens (2009), Appl. Biochem. Biotechnol., 158, 653-662.
[Tee 2009] Tee, B.L.; Kaletunc, G. Immobilization of a thermostable alpha-amylase by covalent binding to an alginate matrix increases high temperature usability (2009), Biotechnol. Prog., 25, 436-445.
[Valencia-Jimenez 2008b] Valencia-Jimenez, A.; Arboleda, J.W.; Lopez Avila, A.; Grossi-de-Sa, M.F. Digestive alpha-amylases from Tecia solanivora larvae (Lepidoptera: Gelechiidae): response to pH, temperature and plant amylase inhibitors (2008), Bull. Entomol. Res., 98, 575-579.
[Nikapitiya 2009] Nikapitiya, C.; Oh, C.; Whang, I.; Kim, C.G.; Lee, Y.H.; Kim, S.J.; Lee, J. Molecular characterization, gene expression analysis and biochemical properties of alpha-amylase from the disk abalone, Haliotis discus discus (2009), Comp. Biochem. Physiol. B, 152, 271-281.
[Syed 2009] Syed, D.G.; Agasar, D.; Pandey, A. Production and partial purification of alpha-amylase from a novel isolate Streptomyces gulbargensis (2009), J. Ind. Microbiol. Biotechnol., 36, 189-194.
[Ben Abdelmalek-Khedher 2008] Ben Abdelmalek-Khedher, I.; Urdaci, M.C.; Limam, F.; Schmitter, J.M.; Marzouki, M.N.; Bressollier, P. Purification, characterization, and partial primary sequence of a major-maltotriose-producing alpha-amylase, ScAmy43, from Sclerotinia sclerotiorum (2008), J. Microbiol. Biotechnol., 18, 1555-1563.
[Yuk 2008] Yuk, J.B.; Choi, S.H.; Lee, T.H.; Jang, M.U.; Park, J.M.; Yi, A.R.; Svensson, B.; Kim, T.J. Effects of calcium ion concentration on starch hydrolysis of barley alpha-amylase isozymes (2008), J. Microbiol. Biotechnol., 18, 730-734.
[Tan 2008] Tan, T.C.; Mijts, B.N.; Swaminathan, K.; Patel, B.K.; Divne, C. Crystal structure of the polyextremophilic alpha-amylase AmyB from Halothermothrix orenii: details of a productive enzyme-substrate complex and an N-domain with a role in binding raw starch (2008), J. Mol. Biol., 378, 852-870.
[Hmidet 2010] Hmidet, N.; Maalej, H.; Haddar, A.; Nasri, M. A Novel alpha-amylase from Bacillus mojavensis A21: Purification and biochemical characterization (2010), Appl. Biochem. Biotechnol., 162, 1018-1030.
[Reyes-Sosa 2010] Reyes-Sosa, F.M.; Molina-Heredia, F.P.; De la Rosa, M.A. A novel alpha-amylase from the cyanobacterium Nostoc sp. PCC 7119 (2010), Appl. Microbiol. Biotechnol., 86, 131-141.
[Dheeran 2010] Dheeran, P.; Kumar, S.; Jaiswal, Y.K.; Adhikari, D.K. Characterization of hyperthermostable alpha-amylase from Geobacillus sp. IIPTN (2010), Appl. Microbiol. Biotechnol., 86, 1857-1866.
[Eom 2009] Eom, H.J.; Moon, J.S.; Seo, E.Y.; Han, N.S. Heterologous expression and secretion of Lactobacillus amylovorus alpha-amylase in Leuconostoc citreum (2009), Biotechnol. Lett., 31, 1783-1788.
[Yezdani 2010] Yezdani, E.; Sendi, J.J.; Zibaee, A.; Ghadamyari, M. Enzymatic properties of alpha-amylase in the midgut and the salivary glands of mulberry moth, Glyphodes pyloalis Walker (Lepidoptera: Pyralidae) (2010), C. R. Biol., 333, 17-22.
[Asoodeh 2010] Asoodeh, A.; Chamani, J.; Lagzian, M. A novel thermostable, acidophilic alpha-amylase from a new thermophilic Bacillus sp. Ferdowsicous isolated from Ferdows hot mineral spring in Iran: Purification and biochemical characterization (2010), Int. J. Biol. Macromol., 46, 289-297.
[Galdino 2011] Galdino, A.S.; Silva, R.N.; Lottermann, M.T.; Alvares, A.C.; de Moraes, L.M.; Torres, F.A.; de Freitas, S.M.; Ulhoa, C.J. Biochemical and structural characterization of Amy1: an alpha-amylase from Cryptococcus flavus expressed in Saccharomyces cerevisiae (2011), Enzyme Res., 2011, 157294.
[Wasko 2010] Wasko, A.; Polak-Berecka, M.; Targonski, Z. A new protein of alpha-amylase activity from Lactococcus lactis (2010), J. Microbiol. Biotechnol., 20, 1307-1313.
[Kumari 2010] Kumari, A.; Singh, V.K.; Fitter, J.; Polen, T.; Kayastha, A.M. Alpha-amylase from germinating soybean (Glycine max) seeds - purification, characterization and sequential similarity of conserved and catalytic amino acid residues (2010), Phytochemistry, 71, 1657-1666.
[Balkan 2010] Balkan, B.; Ertan, F. The production of a new fungal alpha-amylase degraded the raw starch by means of solid-state fermentation (2010), Prep. Biochem. Biotechnol., 40, 213-228.
[Siddiqui 2010] Siddiqui, K.S.; Poljak, A.; De Francisci, D.; Guerriero, G.; Pilak, O.; Burg, D.; Raftery, M.J.; Parkin, D.M.; Trewhella, J.; Cavicchioli, R. A chemically modified alpha-amylase with a molten-globule state has entropically driven enhanced thermal stability (2010), Protein Eng. Des. Sel., 23, 769-780.
[Brown 1990] Brown, S.H.; Costantino, H.R.; Kelly, R.M. Characterization of amylolytic enzyme activities associated with the hyperthermophilic archaebacterium Pyrococcus furiosus (1990), Appl. Environ. Microbiol., 56, 1985-1991.
[Tachibana 1996] Tachibana, Y.; Mendez Leclerre, M.; Fujiwara, S.; Takagi, M.; Imanaka, T. Cloning and expression of the alpha-amylase gene from the hyperthermophilic archaeon Pyrococcus sp. KOD 1, and characterization of the enzyme (1996), J. Ferment. Bioeng., 82, 224-232.
[Leveque 2000] Leveque, E.; Haye, B.; Belarbi, A. Cloning and expression of an alpha-amylase encoding gene from the hyperthermophilic archaebacterium Thermococcus hydrothermalis and biochemical characterisation of the recombinant enzyme (2000), FEMS Microbiol. Lett., 186, 67-71.
[Lim 2007] Lim, J.K.; Lee, H.S.; Kim, Y.J.; Bae, S.S.; Jeon, J.H.; Kang, S.G.; Lee, J.H. Critical factors to high thermostability of an alpha-amylase from hyperthermophilic archaeon Thermococcus onnurineus NA1 (2007), J. Microbiol. Biotechnol., 17, 1242-1248.
[Moshfegh 2013] Moshfegh, M.; Shahverdi, A.R.; Zarrini, G.; Faramarzi, M.A. Biochemical characterization of an extracellular polyextremophilic alpha-amylase from the halophilic archaeon Halorubrum xinjiangense (2013), Extremophiles, 17, 677-687.
[Perez-Pomares 2003] Perez-Pomares, F.; Bautista, V.; Ferrer, J.; Pire, C.; Marhuenda-Egea, F.C.; Bonete, M.J. alpha-Amylase activity from the halophilic archaeon Haloferax mediterranei (2003), Extremophiles, 7, 299-306.
[Fukushima 2005] Fukushima, T.; Mizuki, T.; Echigo, A.; Inoue, A.; Usami, R. Organic solvent tolerance of halophilic alpha-amylase from a Haloarchaeon, Haloarcula sp. strain S-1 (2005), Extremophiles, 9, 85-89.
[Yang 2013] Yang, G.; Yang, G.; Aprile, L.; Turturo, V.; Pucciarelli, S.; Pucciarelli, S.; Miceli, C. Characterization and comparative analysis of psychrophilic and mesophilic alpha-amylases from Euplotes species: a contribution to the understanding of enzyme thermal adaptation (2013), Biochem. Biophys. Res. Commun., 438, 715-720.
[Choi KH 2015] Choi KH, Cha J. Membrane-bound amylopullulanase is essential for starch metabolism of Sulfolobus acidocaldarius DSM639 (2015), Extremophiles, 19, 909-920.
[De Oliveira 2016] De Oliveira, A.; Silvestre, M.; Garcia, N.; Alves-Prado, H.; Rodrigues, A.; Paz, M.; Fonseca, G.; Leite, R. Production and catalytic properties of amylases from Lichtheimia ramosa and Thermoascus aurantiacus by solid-state fermentation (2016), ScientificWorldJournal, 2016, 7323875 .
[Hameed 2017] Hameed, U.; Price, I.; Ikram-Ul-Ha, I.; Ke, A.; Wilson, D.; Mirza, O. Functional characterization and crystal structure of thermostable amylase from Thermotoga petrophila, reveals high thermostability and an unusual form of dimerization (2017), Biochim. Biophys. Acta, 1865, 1237-1245 .
[Karim 2018] Karim, K.M.R.; Husaini, A.; Sing, N.N.; Sinang, F.M.; Roslan, H.A.; Hussain, H. Purification of an alpha amylase from Aspergillus flavus NSH9 and molecular characterization of its nucleotide gene sequence (2018), 3 Biotech, 8, 204 .
[Kim 2017] Kim, S.M.; Park, H.; Choi, J.I. Cloning and characterization of cold-adapted alpha-amylase from antarctic Arthrobacter agilis (2017), Appl. Biochem. Biotechnol., 181, 1048-1059 .
[Zhou 2018] Zhou, J.; Li, Z.; Zhang, H.; Wu, J.; Ye, X.; Dong, W.; Jiang, M.; Huang, Y.; Cui, Z. Novel maltogenic amylase CoMA from Corallococcus sp. strain EGB catalyzes the conversion of maltooligosaccharides and soluble starch to maltose (2018), Appl. Environ. Microbiol., 84, e00152-18 .
[Bhanja Dey 2015] Bhanja Dey, T.; Banerjee, R. Purification, biochemical characterization and application of alpha-amylase produced by Aspergillus oryzae IFO-30103 (2015), Biocatal. Agricult. Biotechnol., 4, 83-90 .
[Bhide 2015] Bhide, A.J.; Channale, S.M.; Patil, S.S.; Gupta, V.S.; Ramasamy, S.; Giri, A.P. Biochemical, structural and functional diversity between two digestive alpha-amylases from Helicoverpa armigera (2015), Biochim. Biophys. Acta, 1850, 1719-1728 .
[Awasthi 2018] Awasthi, M.K.; Wong, J.W.C.; Kumar, S.; Awasthi, S.K.; Wang, Q.; Wang, M.; Ren, X.; Zhao, J.; Chen, H.; Zhang, Z. Biodegradation of food waste using microbial cultures producing thermostable alpha-amylase and cellulase under different pH and temperature (2018), Biores. Technol., 248, 160-170 .
[Dou 2018] Dou, S.; Chi, N.; Zhou, X.; Zhang, Q.; Pang, F.; Xiu, Z. Molecular cloning, expression, and biochemical characterization of a novel cold-active alpha-amylase from Bacillus sp. dsh19-1 (2018), Extremophiles, 22, 739-749 .
[Wu 2018] Wu, X.; Wang, Y.; Tong, B.; Chen, X.; Chen, J. Purification and biochemical characterization of a thermostable and acid-stable alpha-amylase from Bacillus licheniformis B4-423 (2018), Int. J. Biol. Macromol., 109, 329-337 .
[Sudan 2018] Sudan, S.K.; Kumar, N.; Kaur, I.; Sahni, G. Production, purification and characterization of raw starch hydrolyzing thermostable acidic alpha-amylase from hot springs, India (2018), Int. J. Biol. Macromol., 117, 831-839 .
[Wang 2019] Wang, Y.C.; Zhao, N.; Ma, J.W.; Liu, J.; Yan, Q.J.; Jiang, Z.Q. High-level expression of a novel alpha-amylase from Thermomyces dupontii in Pichia pastoris and its application in maltose syrup production (2019), Int. J. Biol. Macromol., 127, 683-692 .
[Allala 2019] Allala, F.; Bouacem, K.; Boucherba, N.; Azzouz, Z.; Mechri, S.; Sahnoun, M.; Benallaoua, S.; Hacene, H.; Jaouadi, B.; Bouanane-Darenfed, A. Purification, biochemical, and molecular characterization of a novel extracellular thermostable and alkaline alpha-amylase from Tepidimonas fonticaldi strain HB23 (2019), Int. J. Biol. Macromol., 132, 558-574 .
[Homaei 2016] Homaei, A.; Ghanbarzadeh, M.; Monsef, F. Biochemical features and kinetic properties of alpha-amylases from marine organisms (2016), Int. J. Biol. Macromol., 83, 306-314 .
[Roy 2015] Roy, J.K.; Manhar, A.K.; Nath, D.; Mandal, M.; Mukherjee, A.K. Cloning and extracellular expression of a raw starch digesting alpha-amylase (Blamy-I) and its application in bioethanol production from a non-conventional source of starch (2015), J. Basic Microbiol., 55, 1287-1298 .
[Parashar 2016] Parashar, D.; Satyanarayana, T. A chimeric alpha-amylase engineered from Bacillus acidicola and Geobacillus thermoleovorans with improved thermostability and catalytic efficiency (2016), J. Ind. Microbiol. Biotechnol., 43, 473-484 .
[Arabaci 2018] Arabaci, N.; Arikan, B. Isolation and characterization of a cold-active, alkaline, detergent stable alpha-amylase from a novel bacterium Bacillus subtilis N8 (2018), Prep. Biochem. Biotechnol., 48, 419-426 .
[Xu 2018] Xu, Q.; Cao, Y.; Li, X.; Liu, L.; Qin, S.; Wang, Y.; Cao, Y.; Xu, H.; Qiao, D. Purification and characterization of a novel intracellular alpha-amylase with a wide variety of substrates hydrolysis and transglycosylation activity from Paenibacillus sp. SSG-1 (2018), Protein Expr. Purif., 144, 62-70 .
[Liao 2019] Liao, S.M.; Liang, G.; Zhu, J.; Lu, B.; Peng, L.X.; Wang, Q.Y.; Wei, Y.T.; Zhou, G.P.; Huang, R.B. Influence of calcium ions on the thermal characteristics of alpha-amylase from thermophilic Anoxybacillus sp. GXS-BL (2019), Protein Pept. Lett., 26, 148-157 .